Pathway figure: Multi-step and artificial two-step pathways
Paper: Assembly of lipase and P450 fatty acid decarboxylase to constitute a novel biosynthetic pathway for production of 1-alkenes from renewable triacylglycerols and oils. Jinyong Yan, et al. Biotechnol Biofuels. 2015;8:34. PMC4355466, F1

Caption: Multi-step and artificial two-step pathways. (A) Native and engineered multi-step pathways for hydrocarbon biosynthesis based on fatty acid metabolic network. (B) The artificial two-step 1-alkene biosynthetic pathway developed in this work consisting of the lipase Tll and the P450 fatty acid decarboxylase OleTJE. AAR, acyl-ACP reductase; ACC, acetyl-CoA carboxylase; ACP, acyl carrier protein; ADC, aldehyde decarbonylase; CAR, carboxylic acid reductase; FAR, fatty acid reductase; PDH, pyruvate dehydrogenase; TAG, triacylglycerol; TE, thioesterase.
